MNXR153198: Choline dehydrogenase FAD dependent

Reaction: FADH2 + 2 H(+) + betaine aldehyde = FAD + choline
Mass and charge balanced.
Compounds:
- FADH2 (MNXM1105762; chebi:58307), C27H33N9O15P2, charge -2, SMILES CC1=CC2=C(C=C1C)N(C[C@H](O)[C@H](O)[C@H](O)COP(=O)([O-])OP(=O)([O-])OC[C@H]1O[C@@H](N3C=NC4=C3N=CN=C4N)[C@H](O)[C@@H]1O)C1=C(N2)C(=O)NC(=O)N1
- H(+) (MNXM1; mnx:PROTON), H, charge 1, SMILES [H+]
- betaine aldehyde (MNXM457; chebi:15710), C5H12NO, charge 1, SMILES C[N+](C)(C)CC=O
- FAD (MNXM1364149; chebi:57692), C27H33N9O15P2, charge 0, SMILES CC1=CC2=C(C=C1C)N(C[C@H](O)[C@H](O)[C@H](O)COP(=O)(O)OP(=O)(O)OC[C@H]1O[C@@H](N3C=NC4=C3N=CN=C4N)[C@H](O)[C@@H]1O)C1=NC(=O)NC(=O)C1=N2
- choline (MNXM90; chebi:15354), C5H14NO, charge 1, SMILES C[N+](C)(C)CCO
EC numbers: 1.1.99.1 (choline dehydrogenase)

The same reaction in each source database:
- BiGG CHOLD2 (Choline dehydrogenase FAD dependent): Betaine aldehyde + Flavin adenine dinucleotide reduced = Choline C5H14NO + Flavin adenine dinucleotide oxidized
- BiGG CHOLD2m (Choline dehydrogenase (FAD acceptor), mitochondrial): Flavin adenine dinucleotide reduced + Betaine aldehyde = Flavin adenine dinucleotide oxidized + Choline C5H14NO
- ModelSEED rxn10062 (choline dehydrogenase (FAD-dependent); CHOLD2; choline dehydrogenase): FAD + Choline = Betaine aldehyde + FADH2
- VMH CHOLD2m: Flavin adenine dinucleotide oxidized + Choline => Flavin adenine dinucleotide reduced + betaine aldehyde
